Regulon: FabT regulon
Organism: Streptococcus gallolyticus UCN34
Source: RegPrecise 3
Regulator type: Transcription factor
Regulation mode: repressor
Size: 13 genes in 3 operons
Method: comparative genomics reconstruction; positions are relative to the first gene's start codon
Biological process: Fatty acid biosynthesis
Effector: Long-chain acyl-ACP
Regulator family: MarR
Regulator locus tag: GALLO_0334
Regulog: FabT - Streptococcaceae

Regulated operons:
Operon fabK-fabD-fabG-fabF-accB-fabZ-accC-accD-accA
  Site: AGTTTGACTATCAAATT at -47 (score 6.1)
  fabK (GALLO_0337): Enoyl-[acyl-carrier-protein] reductase [FMN] (EC 1.3.1.9)
  fabD (GALLO_0338): Malonyl CoA-acyl carrier protein transacylase (EC 2.3.1.39)
  fabG (GALLO_0339): 3-oxoacyl-[acyl-carrier protein] reductase (EC 1.1.1.100)
  fabF (GALLO_0340): 3-oxoacyl-[acyl-carrier-protein] synthase, KASII (EC 2.3.1.41)
  accB (GALLO_0341): Biotin carboxyl carrier protein of acetyl-CoA carboxylase (EC 6.4.1.2)
  fabZ (GALLO_0342): (3R)-hydroxymyristoyl-[acyl carrier protein] dehydratase (EC 4.2.1.-)
  accC (GALLO_0343): Biotin carboxylase of acetyl-CoA carboxylase (EC 6.3.4.14)
  accD (GALLO_0344): Acetyl-coenzyme A carboxyl transferase beta chain (EC 6.4.1.2)
  accA (GALLO_0345): Acetyl-coenzyme A carboxyl transferase alpha chain (EC 6.4.1.2)
Operon fabM
  Site: CATTTGATTGTTGAATT at -150 (score 4.7)
  fabM (GALLO_0333): enoyl-CoA hydratase
Operon fabT-fabH-acpP
  Sites: GATTCGATTTTCAAATT at -104 (score 5.1); ACTTTGACTGTCAAAGT at -36 (score 6)
  fabT (GALLO_0334): Fatty acid biosynthesis transcriptional regulator FabT, MarR family
  fabH (GALLO_0335): 3-oxoacyl-[acyl-carrier-protein] synthase, KASIII (EC 2.3.1.41)
  acpP (GALLO_0336): Acyl carrier protein
